A biosynthetic gene cluster
Organism: Fusarium fujikuroi (NCBI taxon 5127)
Biosynthetic class: PKS
Locus: HE613440.1
Annotation: completeness unknown, quality questionable.

Genes, in cluster order
- FF_03983 (CCE67069.1; 595 aa, - strand): hypothetical protein
- fsr1 (CCE67070.1; 2286 aa, - strand): polyketide synthase. predicted role: biosynthetic; domain order SAT - PKS_KS(Iterative-KS) - PKS_AT - PT - ACP - PP-binding - TD
- fsr2 (CCE67071.1; 387 aa, + strand): methyltransferase. predicted role: biosynthetic, additional
- fsr3 (CCE67072.1; 522 aa, - strand): monooxygenase. predicted role: other
- fsr4 (CCE67073.1; 338 aa, - strand): oxidoreductase. predicted role: biosynthetic, additional; domain order PKS_ER
- fsr5 (CCE67074.1; 256 aa, - strand): dehydrogenase. predicted role: biosynthetic, additional
- fsr6 (CCE67075.1; 338 aa, - strand): transcription factor
- FF_03990 (CCE67076.1; 374 aa, + strand): hypothetical protein. predicted role: biosynthetic, additional; domains Abhydrolase_6

References: PMID 22492438

This cluster makes oxyjavanicin (MIBiG BGC0001242).

Compounds
- oxyjavanicin: C15H14O7, 306.0740 Da; SMILES COC1=CC(=O)C2=C(O)C3=C(CC(C)(O)OC3)C(O)=C2C1=O; database ids npatlas:NPA0830